Cytochrome P450 4F11 (gene CYP4F11, UniProt Q9HBI6, HMDBP01545, locus 19p13.1); also called CYPIVF11

Organism: Homo sapiens
EC: 1.14.14.1, 1.14.14.79, 1.14.14.80, 1.14.14.78
Location: Endoplasmic reticulum membrane; Single-pass membrane protein; Single-pass membrane protein; Microsome membrane
General function: Secondary metabolites biosynthesis, transport and catabolism
Domains: p450 (PF00067)

Reactions:
RH+reduced flavoprotein + Oxygen = ROH+oxidized flavoprotein + Water (experimental data)
reaction R03866 (experimental data)
reaction R07041 (experimental data)

Pathways:
Arachidonic acid metabolism (map00590)

Associated metabolites:
Heme; Oxygen; Water; Leukotriene B4; NADPH; Hydrogen Ion; 20-Hydroxy-leukotriene B4; NADP; Arachidonic acid; 20-Hydroxyeicosatetraenoic acid; vitamin K2

Gene Ontology:
Biological process: xenobiotic metabolic process; inflammatory response; small molecule metabolic process
Cellular component: endoplasmic reticulum membrane; integral to membrane
Function: transition metal ion binding; ion binding; catalytic activity; binding; metal ion binding; cation binding; oxidoreductase activity; electron carrier activity; iron ion binding; monooxygenase activity; heme binding
Molecular function: aromatase activity; heme binding; monooxygenase activity; iron ion binding; electron carrier activity
Process: oxidation reduction; metabolic process

References:
PMID 15489334, PMID 15057824, PMID 10964514